GRAMD2A (Homo sapiens): relations recorded in Comparative Toxicogenomics Database
Gene-to-gene relations here were derived automatically, often by joining two papers through a shared chemical. They need not mean that one gene acts on the other.

GRAMD2A has its expression controlled by TGFB1 [PMID 30165855].
GRAMD2A is affected by 17beta-estradiol [PMID 30165855]; aristolochic acid A [PMID 33212167]; benzo[a]pyrene [PMID 27901495]; bis(2-ethylhexyl) phthalate [PMID 31163220]; bisphenol A [PMID 22576693]; clothianidin [PMID 31626844]; entinostat [PMID 27188386]; lithium chloride [PMID 23527032]; valproic acid [PMID 24383497].